# indole-3-acetate beta-glucosyltransferase
EC 2.4.1.121
Class: Transferases > Glycosyltransferases > Hexosyltransferases
Systematic name: UDP-glucose:(indol-3-yl)acetate beta-D-glucosyltransferase
Also called: uridine diphosphoglucose-indoleacetate glucosyltransferase; UDPG-indol-3-ylacetyl glucosyl transferase; UDP-glucose:indol-3-ylacetate glucosyltransferase; indol-3-ylacetylglucose synthase; UDP-glucose:indol-3-ylacetate glucosyl-transferase; IAGlu synthase; IAA-glucose synthase; UDP-glucose:indole-3-acetate beta-D-glucosyltransferase

Reaction:
* UDP-glucose + (indol-3-yl)acetate = UDP + 1-O-(indol-3-yl)acetyl-beta-D-glucose

Reactions in KEGG:
* UDP-glucose + Indole-3-acetate <=> UDP + Indole-3-acetyl-beta-1-D-glucoside (R03094)

Substrates:
* UDP-glucose; (indol-3-yl)acetate

Products:
* UDP; 1-O-(indol-3-yl)acetyl-beta-D-glucose

Orthologs:
* UDP-glucose:(indol-3-yl)acetate beta-D-glucosyltransferase (IAGLU, K13692): Arabidopsis UGT75B2, UGT75B1, UGT84B2, UGT84B1, IAGLU

History:
* EC 2.4.1.121 created 1984

References:
* Michalczuk L and Bandurski RS. Enzymic synthesis of 1-O-indol-3-ylacetyl-beta-D-glucose and indol-3-ylacetyl-myo-inositol. Biochem J 207:273-81 (1982) PMID:6218801
